EPN oxon
Rattus norvegicus, Comparative Toxicogenomics Database, MeSH C032085

Interactions in context:
- zinc chloride inhibits the reaction [EPN oxon results in increased secretion of HEXB protein] (PMID 15272608)
